Ingenuity pathway analysis (IPA)-identified top networks affected by Cd-induced oxidation of proteins
Actin cytoskeleton redox proteome oxidation by cadmium. Young-Mi Go, et al. Am J Physiol Lung Cell Mol Physiol. 2013 Dec 1;305(11):L831-L843. PMC3882527, F5

Ingenuity pathway analysis (IPA)-identified top networks affected by Cd-induced oxidation of proteins. The same peptidyl Cys (≥1.5-fold oxidation) selected for MetaCore database analysis were used for IPA network analysis (http://www.ingenuity.com/). Identified networks are “cellular assembly and organization, cellular function and maintenance, and cell cycle”. A group of proteins of the networks shown in a dotted circle including cofilin (CFL), F-actin capping protein (CAP1), destrin (DSTN), gelsolin (GSN), and protein S100A11 are redox-sensitive actin-binding proteins that regulate actin dynamics, polymerization/depolymerization.

Candidate Homo sapiens genes, from OCR of the figure and alias matching: RHOC, TPI1, ATP1A1, CFL1, CAP1, DSTN, VIM, DES, S100A11, CAPN2, GSN, FLNB, RHO
